# RME1 regulon

Organism: Saccharomyces cerevisiae S288c
Source: YEASTRACT+
Targets: 647 genes: 85 with DNA binding evidence, 571 with expression evidence, 9 with both
Sign: positive means that the factor raises the gene's expression

Chip-on-chip (direct evidence; Workman 2006, PMID 16709784). Strain S288c. Genes bound (2):
HPF1, ZPS1

Chip-on-chip (direct evidence; Lee 2002, PMID 12399584). Strain S288c. Condition: YPD medium; mid-log phase. Genes bound (59):
VBA3, KAR4, YDR042C, MKC7, UME6, AMD2, VPS74, RPL27B, YEL010W, TMA20, ICP55, RPL22B, IGD1, CDC55, MRM2, YHR140W, LIN1, RPL34B, MNT3, HSP150, RPA34, AIM25, OAC1, NUP100, TFA2,
AAT2, FRS1, SND2, SPC3, SEN2, YLR366W, RPS22B, MDM30, SSQ1, LSM3, GTR1, STB2, YNL033W, SIW14, MVD1, HXT11, HPF1, ZPS1, ZEO1, GLO4, IRC13, YAR047C, FLO1, LSM2, SNR190,
RDN5-6, HXT12, SNR42, SNR47, SNR59, SNR6, SNR70, YNCJ0001C, YNCM0022C

Chip-on-chip (direct evidence; Harbison 2004, PMID 15343339). Strain S288c. Condition: YPD medium; mid-log phase. Genes bound (40):
YBP1, ATG12, RPL41A, UBC8, ICP55, YER079W, MIL1, IGD1, CDC55, MRM2, RPL1B, PCL10, SBP1, AIM20, MNT3, RPA34, RMA1, AAT2, RPL22A, SND2, SPC3, SEN2, RPS22B, MDM30, PGA3,
IMD4, SPC2, SEC59, PAH1, YNL034W, SIW14, ZPS1, RUP1, SFL1, DFR1, RPL7B, RPL33A, SPO19, YAL004W, SDH9

lacZ - wt vs TF overexpression (indirect evidence; Frenz 2001, PMID 11713667). Strain S288c. Condition: YPD medium; mid-log phase. Genes positively regulated (1):
CLN2

lacZ - wt vs TF mutant (indirect evidence; van Dyk 2003, PMID 14668363). Strain S288c. Condition: Yeast cells were grown in media contained 0.67% and 2% glucose. Genes positively regulated (2):
FLO11, STA2

RT-PCR - wt vs TF mutant (indirect evidence; Fichtner 2007, PMID 18001350). Strain S288C. Condition: wt versus TF mutant  Sc media  OD:0.7. Genes negatively regulated (2):
FLO11, FLO1

Enzyme activity - wt vs TF mutant (indirect evidence; Kihara 1991, PMID 2038303). Strain S288c. Condition: SPO (sporulation) medium. Genes positively regulated (1):
SGA1

lacZ - wt vs TF mutant (indirect evidence; Kassir 1988, PMID 3280136). Strain S288c. Condition: meiotic cells (sporulating medium). Genes negatively regulated (1):
IME1

Northern blot - wt vs TF mutant (indirect evidence; Covitz 1994, PMID 7851756). Strain S288c. Condition: Synthetic galactose medium; mid-log phase. Genes negatively regulated (1):
IME1

Northern blot - wt vs TF mutant (indirect evidence; Toone 1995, PMID 8846775). Strain W303. Condition: SC medium 37.C. Genes positively regulated (1):
CLN2

Microarray analysis - wt vs TF overexpression (indirect evidence; Chua 2006, PMID 16880382). Condition: Cells grown in selective medium supplemented with 2% raffinose before induction with 2% galactose for 3 h. Genes negatively regulated (151):
YBR090C, PHO3, MBA1, GEX1, PMP1, YCR101C, UGA3, SFA1, YDL144C, MCD1, GAL3, MRH1, BAP3, ILT1, RLI1, HPR1, ADR1, CHL4, ESC2, BCS1, YHP1, UGO1, RSM28, ITR1, SAM2,
YEL073C, SIT1, TCA17, GLY1, UTR2, RIP1, PMP2, TDA2, FTR1, AGX1, HXK2, SAP4, MRF1, GPG1, YGK1, PMA1, DPC29, CAX4, YGR045C, PRP38, CYS4, SMI1, YHB1, ARN1, ERC1,
YHR033W, FSH1, COX6, MSR1, COX23, YHR140W, IMP3, SUC2, LYS12, SDS3, MAM33, HYR1, YPS6, REE1, ELO1, SWE1, ATP12, INO1, RPA34, APL1, CYC1, HOC1, COS5, JEN1, MST1,
HAP4, YKL033W-A, MRPL13, FOX2, GEX2, SDH2, ENT4, COX19, IZH3, MEF1, ZRT2, USB1, ACS2, UPS2, BUR2, RED1, YLR326W, NMD4, CST9, AIM33, LFT1, PLB2, ERG5, FET3, ISF1,
YPK2, CLN1, YMR206W, RPL20A, YMR315W, POP3, PDR16, PGA1, YNL134C, SAL1, COX5A, HEF3, TIM23, ENB1, GRE2, PFK27, SMF1, IZH4, ARG1, CSI2, DFG16, CYT1, RTS2, RAS1, LEU9,
RIO1, SAS5, YOR268C, HUA2, SFG1, FAA1, SAM3, DIP5, YPL257W, RSA1, MIY2, RGL1, PMA2, SWI1, YME1, YPR147C, NUT2, BDH1, IMD1, MRP21, CDS1, SCO1, RPS11B, TOK1, IRC8,
LYS20

Microarray analysis - wt vs TF overexpression (indirect evidence; Chua 2006, PMID 16880382). Condition: Cells grown in selective medium supplemented with 2% raffinose before induction with 2% galactose for 3 h. Genes positively regulated (313):
PBY1, VID24, TKL2, IRA1, SSE2, MSI1, OM14, VVS1, YBR284W, HAB1, SUL1, PHO89, MAL32, KAR4, GFD2, FUS1, FRM2, ADY2, SRD1, RHB1, RRT12, TRX3, FIG2, YCR102C, ADH7,
SOR2, GYP7, MFG1, YDL218W, YDL211C, YDL199C, RDI1, PPH21, CDC53, YDL124W, LUC7, YDL086W, RAD59, GPM2, ENA2, NRG1, TMS1, CPR1, NBP2, CWC15, HSP42, HST4, MET32, PEX3, CTS2,
ARO10, URH1, DIT2, DIT1, MFA1, EUG1, SPS2, SOM1, YEF1, TIR1, MIG3, ACA1, ICL1, ALD5, SHC1, SSA4, AVT6, UBP5, SPI1, SPT2, DMC1, PUG1, ACT1, PAU5, HSP12,
HXT10, YPI1, ULI1, RRT5, POX1, TPN1, STR3, ATG1, SUT1, CWC23, DUO1, PRM8, AGA2, ATE1, BIL2, STF2, GSC2, RME1, MCO32, GID10, PDC6, CTT1, DBF2, BTN2, ECL1,
RTS3, RNR4, TRX2, RTA1, BGL2, IMA1, MAL12, ECM29, YHL026C, DIA4, HXT1, HXT5, PAL2, YHR112C, NDT80, ARO9, PEX18, OYE2, SSP1, SMN1, FLO5, PAU14, SOA1, RPI1, PRM5,
HOP1, RNR3, NEO1, PRM2, FLO11, DAL1, DAL4, DAL2, PAU1, ACO2, ASG7, RNR2, POL31, MET3, SFC1, YJR096W, YUH1, LIH1, DAL5, SRY1, UBA1, HYM1, PXA2, FAT3, ASH1,
APE1, CWP2, CWP1, MUD2, LHS1, PHD1, NTR2, GAP1, UTH1, HFL1, YSR3, GLG1, POM33, HIF1, GAT3, YLR030W, YLR031W, PDC1, OSW2, XYL2, YLR108C, YPS3, PDC5, HMX1, HRD3,
ADY4, THI7, ECI1, CTS1, MEC3, EST2, CWC24, TMA10, ORM2, LUG1, PSY3, FBP1, TUS1, LEU3, NAB6, CYB2, CAT2, OST6, ADI1, SPO20, FMS1, MAC1, MSS1, RCH1, MIH1,
PGM2, SPG4, MGR3, DNF3, CTL1, HSC82, PRC1, DIA1, FET4, BXI1, PRM1, MET2, GOR1, LAP3, BNI4, CNM67, PEX17, YNL208W, RIO2, MDG1, LSM7, MFA2, TEP1, NCE103, YNL034W,
YNL033W, RCM1, YNL019C, YNL018C, YNR014W, AGA1, BIO5, BIO3, FRE4, YNR064C, YNR071C, MSH2, PHM7, IRA2, LDS2, GAS5, YOL024W, CMK2, SGT2, TIR4, HMS1, RAT1, NRT1, VPS21, TRS33,
PNS1, DCS2, MPC54, THI72, SPR2, SPS4, PDR10, YOR338W, PRE10, ALD4, FRE3, FIT3, YOR389W, YPL278C, ATG41, HSP82, GRE1, FMP40, MRN1, OYE3, PRM4, PEP4, SPO19, SSE1, SSU1,
MOT1, LEE1, NCR1, CIT3, HAL1, YPR015C, YPR027C, RDS3, GPH1, OPT2, ACS1, PRP45, FRT2, NTG1, SSA1, PAU7, DFP1, MST28, FLO1, POL12, RRN10, GPI18, RCR1, FIG1, QDR3,
ORC2, YBR062C, HSP26, ECM8, KHA1, SIP4, BIT61, SDH9, YJL043W, LOH1, IMP21, GIP2, MIP6

Microarray analysis - WT vs TF Deletion (indirect evidence; Reimand 2010, PMID 20385592). Strain BY4741; S288C; R1158. Condition: Standard YPD conditions Dataset ewxtracted from The Longhorn Array Database (LAD). Transcription factor gene deletion. Genes negatively regulated (43):
PHO5, VPS15, PHO89, CYK3, RLI1, UTP5, YDR544C, MNN1, ZRT1, ATG1, OLE1, ADE6, TRM5, RIX1, YHR214W, YHR214W-A, PHO12, CSS1, ICE2, DAL4, NUP120, DBP7, SAP190, PRP16, NUP188,
YML083C, GIS4, SPO20, GCV2, RKR1, FKS3, YNL338W, HPF1, IZH4, AUS1, CTF19, RRP12, THI22, YAR068W, PHO11, PSY4, RPG1, NET1

Microarray analysis - WT vs TF Deletion (indirect evidence; Reimand 2010, PMID 20385592). Strain BY4741; S288C; R1158. Condition: Standard YPD conditions Dataset ewxtracted from The Longhorn Array Database (LAD). Transcription factor gene deletion. Genes positively regulated (73):
OPY1, GPX2, GET3, BMH2, YDR209C, SMB1, RME1, YGR137W, YGR219W, GOS1, ARG4, CUP1-2, AYR1, YJR087W, BAT2, MRP8, CWP1, YNK1, CAP1, SFT1, COX12, MLO50, YLR101C, REX3, CPR6,
YLR269C, COQ11, YLR294C, GLO1, MIX17, YMR027W, CCS1, ADD37, HSC82, ROT1, YMR294W-A, PRE5, RFA2, HCH1, NNR1, YNL108C, YDJ1, HHT2, SIS1, ARC35, GRE2, YOL150C, PRE6, STI1, CYC2,
LPL1, CDC21, PFY1, IDH2, YOR203W, MCT1, HEM4, MUM3, MBF1, SNX3, SCP1, PHR1, PAU21, CLN2, HSP82, OXR1, VPS28, YFS1, SWI1, ISA2, BET2, UBC4, KAR2

Systematic name: YGR044C
Product: Rme1p
